Pseudomonas aeruginosa PA14 (BioModels MODEL2205090001): Nitrogen metabolism
Organism: Pseudomonas aeruginosa UCBPP-PA14
8 reactions and 13 genes.
The model assigns no subsystems; reactions are grouped by the KEGG pathway of their KEGG reaction, so a group may be only a fragment of its pathway.

reaction | equation | compartment | EC | gene rule | PMID
CBMD: Carbamate deaminase | Carbamate + 2 H+ => CO2 + Ammonium | cytosol | 4.2.1.104, 3.5.1.110 | PA_s0001 | -
HCO3E: HCO3 equilibration reaction | CO2 + H2O <=> H+ + Bicarbonate | cytosol | 4.2.1.1 | PA14_01240 or PA14_37950 or PA14_61860 or PA14_73060 | -
NAR_syn: Ferredoxin-nitrate reductase | 2 Ferredoxin oxided form 2Fe 2S + 2 H+ + Nitrate => 2 Ferredoxin oxided form 2Fe 2S + H2O + Nitrite | cytosol | 1.7.7.2, 1.7.99.4 | PA14_41560 | -
NTRIR2x: Nitrite Reductase (NADH) | 5 H+ + 3 NADH + Nitrite => 2 H2O + 3 NAD+ + Ammonium | cytosol | 1.7.1.15, 1.7.1.4 | PA14_41530 and PA14_41540 | -
GLNS: Glutamine synthetase | ATP + L-Glutamate + Ammonium => ADP + L-Glutamine + H+ + Phosphate | cytosol | 6.3.1.2 | PA14_67600 | -
GLUSx: Glutamate synthase  NADH2 | 2-Oxoglutarate + L-Glutamine + H+ + NADH => 2 L-Glutamate + NAD+ | cytosol | 1.4.1.14, 1.4.1.13 | PA14_05750 or (PA14_66560 and PA14_66570) | -
GLUDxi: Glutamate dehydrogenase  NAD | L-Glutamate + H2O + NAD+ => 2-Oxoglutarate + H+ + NADH + Ammonium | cytosol | 1.4.1.4, 1.4.1.2, 1.4.1.3 | PA14_24445 | -
GLUSy: Glutamate synthase (NADPH) | 2-Oxoglutarate + L-Glutamine + H+ + NADPH => 2 L-Glutamate + NADP+ | cytosol | 1.4.1.13, 1.4.1.14 | PA14_05750 or (PA14_66560 and PA14_66570) | -